Candidate Homo sapiens genes, from OCR of the figure and alias matching: EPO, AKT3, BAD, KRAS, FRK, RALA, TGFA, EGF, JAK1, TP53

Caption: In the KEGG PATHWAY database pancreatic cancer pathway (http://www.genome.jp/kegg/pathway.html), 11 key mRNAs were regulated by 5 microRNAs that were up-regulated by DHA. ↑ indicates up-regulation by DHA, and ↓ indicates down-regulation by DHA.
Paper: Dihydroartemisinin suppresses pancreatic cancer cells via a microRNA-mRNA regulatory network. Yilong Li, et al. Oncotarget. 2016 Sep 20;7(38):62460-62473. PMC5308739, F3
Pathway figure: Dihydroartemisinin suppresses pancreatic cancer cells via a microRNA-mRNA regulatory network
